EC 3.5.4.3, guanine deaminase (SABIO-RK enzyme)
Other names: guanine aminohydrolase; guanase; guanine aminase; GAH
Class: Hydrolases > Acting on carbon-nitrogen bonds, other than peptide bonds > In cyclic amidines

Reactions measured:
- H2O + Guanine <-> NH3 + Xanthine
- H2O + Cyclic amidines <-> NH3 + Cyclic amide